rRNA containing N6-methyladenine (cpd12480) in ModelSEED biochemistry

formula C21H28N5O19P3R2, charge -4, mass 671.0

Synonyms: N6-Methyladenine in rRNA; rRNA(N6-methyladenine)

KEGG C04154

Formed in:
- S-Adenosyl-L-methionine + rRNA <=> S-Adenosyl-homocysteine + rRNA containing N6-methyladenine (rxn07212, EC 2.1.1.181)
- S-Adenosyl-L-methionine + tRNA adenine <=> S-Adenosyl-homocysteine + H+ + rRNA containing N6-methyladenine (rxn39797)